Reaction: H+ + NADPH + Ecgonone methyl ester <-> NADP+ + Ecgonine methyl ester (SABIO-RK)
KEGG Reaction: R10114
MetaNetX Reaction: MNXR113489
Rhea Reaction: 34214 34211 34212 34213
MetaCyc Reaction: RXN-13587

Erythroxylum coca: methylecgonone reductase (EC 1.1.1.334).
  - NADPH + Ecgonone methyl ester + H+ => Ecgonine methyl ester + NADP+; rate law Substrate inhibition; recombinant; pH 6.8; concentration(Ecgonone methyl ester) 0.0002 M, Ki(NADPH) 0.00248 ± 0.001149 M, concentration(NADPH) 0 to 0.0001 M, kcat/Km(NADPH) 2.405e+04 M^-1 s^-1, Km(NADPH) 5.1e-06 ± 9e-07 M, kcat 0.121 ± 0.005 s^-1
  - Ecgonine methyl ester + NADP+ => H+ + Ecgonone methyl ester + NADPH; rate law Substrate inhibition; recombinant; pH 9.8; kcat/Km(NADP+) 1.767e+05 M^-1 s^-1, concentration(Ecgonine methyl ester) 0.0002 M, concentration(NADP+) 0 to 0.0001 M, Km(NADP+) 2.96e-05 ± 5.3e-06 M, Ki(NADP+) 0.0005063 ± 9.73e-05 M, kcat 5.238 ± 0.418 s^-1
Erythroxylum coca: methylecgonone reductase (EC 1.1.1.334), E7C196. Source: Plant tropane alkaloid biosynthesis evolved independently in the Solanaceae and Erythroxylaceae (PMID 22665766).
  - H+ + NADPH + Ecgonone methyl ester => NADP+ + Ecgonine methyl ester; tissue leaf; rate law Substrate inhibition; recombinant; pH 6.8; concentration(NADPH) 0.0001 M, kcat/Km(Ecgonone methyl ester) 3444 M^-1 s^-1, Ki(Ecgonone methyl ester) 0.001136 ± 0.0002579 M, concentration(Ecgonone methyl ester) 0 to 0.0002 M, kcat 0.24 ± 0.023 s^-1, Km(Ecgonone methyl ester) 6.96e-05 ± 1.41e-05 M
  - Ecgonine methyl ester + NADP+ => NADPH + Ecgonone methyl ester + H+; tissue leaf; rate law Substrate inhibition; recombinant; pH 9.8; kcat 5.538 ± 0.329 s^-1, concentration(Ecgonine methyl ester) 0 to 0.0002 M, concentration(NADP+) 0.0001 M, kcat/Km(Ecgonine methyl ester) 3.663e+04 M^-1 s^-1, Ki(Ecgonine methyl ester) 0.002673 ± 0.0004846 M, Km(Ecgonine methyl ester) 0.0001512 ± 1.68e-05 M